Caption: Promiscuous enzyme activities can be patched together to generate novel pathways for production of 4-phosphohydroxy-L-threonine. The four-step underground pathway can restore the growth of ΔpdxB E. coli if either NudL or ThrB is overexpressed. The four-step protopathway restores PLP synthesis in the evolved ΔpdxB E. coli strain JK1. Blue, underground pathway; yellow, protopathway; green, a step common to the underground pathway and the protopathway; purple, promiscuous enzyme activities. DHOB, (3R)-3,4-dihydroxy-2-oxobutanoate; HOPB, (3R)-3-hydroxy-2-oxo-4-phosphooxybutanoate; SerA, 3-phosphoglycerate dehydrogenase; SerC, phosphoserine/phosphohydroxythreonine transaminase; ThrB, homoserine kinase; PdxB, 4PE dehydrogenase; PdxA, 4-phosphohydroxy-L-threonine dehydrogenase; PdxJ, pyridoxine 5′-phosphate synthase; PdxH, pyridoxine/pyridoxamine 5′-phosphate oxidase. Co-substrates for several reactions are omitted for clarity
Paper: Mutations Elevate an Underground Pathway to a Physiologically Relevant Protopathway. Karl A Widney, et al. Mol Biol Evol. 2025 Aug;42(8). PMC12393044, F1
Pathway figure: Promiscuous enzyme activities can be patched together to generate novel pathways for production of 4-phosphohydroxy-L-threonine
